MNXR160364: Delta-6 desaturase (18:1(9Z)/18:4(6Z,9Z,12Z,15Z))(PC sn-2)

Reaction: Phosphatidylcholine(18:1(9Z)/18:3(9Z,12Z,15Z)) (MNXM1093767) + 2 NADH (MNXM10) + 2 Ferricytochrome b5 (MNXM726596) + O2 (MNXM735438) = Phosphatidylcholine(18:1(9Z)/18:4(6Z,9Z,12Z,15Z)) (MNXM1093769) + 2 Ferrocytochrome b5 (MNXM726614) + 2 NAD(+) (MNXM8) + 2 H2O (WATER)
Not balanced or not checked.
Compounds:
- Phosphatidylcholine(18:1(9Z)/18:3(9Z,12Z,15Z)) (MNXM1093767; biggM:pc1819Z183n3)
- NADH (MNXM10; chebi:57945), C21H27N7O14P2, charge -2, SMILES NC(=O)C1=CN([C@@H]2O[C@H](COP(=O)([O-])OP(=O)([O-])OC[C@H]3O[C@@H](N4C=NC5=C4N=CN=C5N)[C@H](O)[C@@H]3O)[C@@H](O)[C@H]2O)C=CC1
- Ferricytochrome b5 (MNXM726596; biggM:ficytb5)
- O2 (MNXM735438; chebi:15379), O2, charge 0, SMILES O=O
- Phosphatidylcholine(18:1(9Z)/18:4(6Z,9Z,12Z,15Z)) (MNXM1093769; biggM:pc1819Z184n3)
- Ferrocytochrome b5 (MNXM726614; biggM:focytb5)
- NAD(+) (MNXM8; chebi:57540), C21H26N7O14P2, charge -1, SMILES NC(=O)C1=CC=C[N+]([C@@H]2O[C@H](COP(=O)([O-])OP(=O)([O-])OC[C@H]3O[C@@H](N4C=NC5=C4N=CN=C5N)[C@H](O)[C@@H]3O)[C@@H](O)[C@H]2O)=C1
- H2O (WATER; mnx:WATER), H2O, charge 0, SMILES [H]O[H]

The same reaction in each source database:
- BiGG PCD6DS_OLE_STA_sn2_c (Delta-6 desaturase (18:1(9Z)/18:4(6Z,9Z,12Z,15Z))(PC sn-2)): 2 H2O H2O + 2 Nicotinamide adenine dinucleotide + 2 Ferrocytochrome b5 + Phosphatidylcholine(18:1(9Z)/18:4(6Z,9Z,12Z,15Z)) = 2 Nicotinamide adenine dinucleotide - reduced + O2 O2 + 2 Ferricytochrome b5 + Phosphatidylcholine(18:1(9Z)/18:3(9Z,12Z,15Z))
